Reaction: H2O + G00009 <=> beta-D-Glucose + G00171
KEGG reaction R05979

Equation
H2O + G00009 <=> beta-D-Glucose + G00171

Compounds
* H2O (C00001, H2O)
* beta-D-Glucose (C00221, C6H12O6)

Pathways
* N-Glycan biosynthesis (map00510)
* Metabolic pathways (map01100)

Modules
* N-glycan precursor trimming (M00073)

Enzymes
* mannosyl-oligosaccharide glucosidase (EC 3.2.1.106)

Orthologs
* mannosyl-oligosaccharide glucosidase (MOGS, K01228): human MOGS; budding yeast CWH41; Arabidopsis AT1G24320, GCS1
